Aspartame
Homo sapiens, Comparative Toxicogenomics Database, MeSH D001218

Aspartame results in decreased expression of mRNA:
- AGT, AGTR1, APOE, EDN2, EDNRA, IL11, IL3, NPPB, PLG (PMID 31655124)

Aspartame results in increased phosphorylation of protein:
- AKT1, GSK3B (PMID 33992720)
- MAPK1, MAPK3 (PMID 20837131)

Aspartame results in decreased expression of protein:
- CDH1, CDKN1B, GLI2, TAS1R3 (PMID 33992720)

Aspartame affects the localization of protein:
- CDKN1A, GLI1, POU5F1, SOX2 (PMID 33992720)

Aspartame results in increased expression of protein:
- MYC, TAS1R1, VIM (PMID 33992720)
- INS (PMID 1805284)

Aspartame results in increased secretion of protein:
- IL6, KDR, VEGFA (PMID 20837131)

Aspartame results in decreased activity of protein:
- F2 (PMID 15572260)
- SLC15A1 (PMID 15846457)

Aspartame results in increased expression of mRNA:
- FGF1, IL1B (PMID 31655124)

Aspartame metabolite results in decreased activity of protein:
- ACHE (PMID 16129618)

Aspartame analog results in decreased activity of protein:
- F2 (PMID 15572260)

Aspartame affects the localization of protein modified form:
- NOTCH1 (PMID 33992720)

Aspartame results in increased expression of protein alternative form:
- POMC (PMID 1805284)

Aspartame binds to protein:
- TAS1R2 (PMID 15353592)

Aspartame results in increased activity of protein:
- TRPV1 (PMID 17567713)

Interactions in context:
- TAS1R1 protein affects the reaction [Aspartame affects the localization of CDKN1A protein] (PMID 33992720)
- TAS1R1 protein affects the reaction [Aspartame affects the localization of GLI1 protein] (PMID 33992720)
- TAS1R1 protein affects the reaction [Aspartame affects the localization of NOTCH1 protein modified form] (PMID 33992720)
- Aspartame promotes the reaction [TAS1R3 protein binds to TAS1R1 protein] (PMID 33992720)
- Aspartame binds to and results in increased activity of TAS1R2 protein (PMID 20173092)
- Aspartame binds to [TAS1R2 protein binds to TAS1R3 protein] (PMID 17168764)
- Aspartame promotes the reaction [TAS1R3 protein binds to TAS1R2 protein] (PMID 33992720)
- lactisole inhibits the reaction [Aspartame results in increased activity of [TAS1R3 protein binds to TAS1R2 protein]] (PMID 17935609)

Effects on cell and tissue processes:
- Aspartame results in increased cell chemotaxis, in Pancreas, Cell Line, Tumor (PMID 33992720)
- Aspartame results in increased cell migration, in Pancreas, Cell Line, Tumor (PMID 33992720)
- Aspartame affects cellular calcium ion homeostasis, in Pancreas, Cell Line, Tumor (PMID 33992720)
- [Aspartame affects cellular calcium ion homeostasis] which results in increased abundance of Calcium, in Pancreas, Cell Line, Tumor, Cytoplasm (PMID 33992720)
- [TAS1R1 protein co-treated with Aspartame] affects cellular metabolic process, in Pancreas, Cell Line, Tumor (PMID 33992720)
- [Aspartame results in increased negative regulation of mitotic cell cycle] which results in increased mitotic S phase, in Human Umbilical Vein Endothelial Cells (PMID 31655124)
- Aspartame results in increased negative regulation of mitotic cell cycle, in Human Umbilical Vein Endothelial Cells (PMID 31655124)
- Aspartame affects reactive oxygen species metabolic process, in Pancreas, Cell Line, Tumor (PMID 33992720)
- [Aspartame affects reactive oxygen species metabolic process] which results in increased abundance of Reactive Oxygen Species, in Pancreas, Cell Line, Tumor (PMID 33992720)
